Pathway figure: Proposed molecular pathway by which TTNPB promotes neural ectoderm fate through chromatin remodeling and metabolic reprogramming
Paper: TTNPB Promotes Human Pluripotent Stem Cell‐to‐Neural Stem Cell Transition via Modulation of Chromatin Accessibility and the S‐(5′‐adenosyl)‐L‐homocysteine/Choline Metabolic Network. Ruilin Du, et al. Adv Sci (Weinh). 2026 Apr;13(22). PMC13088305, F6

Caption: Proposed molecular pathway by which TTNPB promotes neural ectoderm fate through chromatin remodeling and metabolic reprogramming. RA: Retinoic Acid; RARα, Retinoic Acid Receptor alpha; RARβ, Retinoic Acid Receptor beta
